EC 1.11.1.6: catalase (BRENDA) (part 12 of 14)
Reaction: 2 H2O2

Stability:
- enzyme is still active in 0.1% SDS; Mycobacterium sp. [Ro 2003]
- enzyme shows a high resistance to denaturing agents like 10% 2-mercaptoethanol; Mesembryanthemum crystallinum [Niewiadomska 2008]
- enzyme stability at 23°C, 37°C or 50°C in nonionic micellar and reverse micellar systems, formed by mixing of Brij 30, Brij 35, cyclohexane, decaline, dodecane, n-heptane or isooctane, and water; Bos taurus [Gebicka 2004]
- free and immobilized catalases show their maximum activities at 50 mM buffer concentration. When the buffer concentration is increased from 25 to 100 mM, the activity of Eupergit C-immobilized catalase is more affected than the activity of free catalase. At 100 mM buffer concentration, free catalase retains 96.9% of its maximum activity although immobilized catalase retains 80% of its maximum activity; Bos taurus [Alptekin 2010]
- incubation in the light clearly inhibits the activity of catalase, about 40% of the activity is lost within 2 h and only 25% remain after 5 h of incubation in the light; Chlamydomonas reinhardtii [Shao 2008]
- iron-bound [FeII/FeII]-ADE undergoes more than 100 turnovers with H2O2 before the enzyme is inactivated due to oxygenation of histidine residues critical for metal binding; Escherichia coli [Kamat 2011]
- isoform Cat-1, very stable for months, resistant to denaturizing agents such as urea or guanidine-HCl; Neurospora crassa [Peraza 2002]
- NaCl decreases stability, ethanol, glycerol, bovine serum albumin enhance stabilitiy; Lens culinaris [Schiefer 1976]
- polyethylene glycol and glycol stabilize best, 3-7fold increase in enzyme stability at 30°C, pH 7.0; Bos taurus [Gebicka 2004]
- propane-1,2,3-triol is protective against thermoinactivation of the enzyme at 43°C, but less at 55°C; Bos taurus [Cantemir 2013]
- protein must be purified in the presence of 2 M NaCl, although its highest activity is observed in the absence of salt; Halobacterium salinarum [Brown-Peterson 1995]
- resistant to urea, 2% SDS or reducing agents; Aspergillus nidulans [Calera 2000]
- resistant up to 7 M urea, 10% SDS; Cereibacter sphaeroides [Terzenbach 1998]
- sucrose is protective against thermoinactivation of the enzyme at 43°C and 55°C; Bos taurus [Cantemir 2013]

Storage:
- -20°C, stable for 6 months; Candida tropicalis [Yamada 1982]
- 22°C and 5°C, free enzyme, 11 days, 32% loss of activity; Bos taurus [Alptekin 2010]
- 22°C, Eupergit C-immobilized enzyme, 11 days, 21% loss of activity; Bos taurus [Alptekin 2010]
- 25°C, immobilized enzyme onto controlled pore glass, 77 days, 74% loss of activity; Bos taurus [Alptekin 2009]
- 2°C, intact erythrocytes or concentrated hemolysates, 6 days; Homo sapiens [Aebi 1984, Aebi 1983]
- 4°C, 10 mM Tris-HCl, pH 9.0, several weeks; Lens culinaris [Schiefer 1976]
- 4°C, 2 M NaCl, 1 month; Halobacterium salinarum [Brown-Peterson 1995]
- 4°C, 90% of the activity lost in 14 days; Cereibacter sphaeroides [Terzenbach 1998]
- 4°C, more than six months; Kloeckera sp. [Mozaffar 1986]
- 4°C, stable for one month; Methanosarcina barkeri [Shima 1999]
- 5 or 25°C, free enzyme, 11 days, complete loss of activity; Bos taurus [Alptekin 2009]
- 5°C, immobilized enzyme onto controlled pore glass, 77 days, 23% loss of activity; Bos taurus [Alptekin 2009]

Oxidation stability:
- not sensitive to oxidation by singlet oxygen; Halobacterium salinarum [Brown-Peterson 1995]
- oxidation by singlet oxygen; Neurospora crassa [Peraza 2002]
- sensitive to photooxidation; Rhodobacter capsulatus [Hochman 1987]

Organic solvents:
- chloroform (ethanol/chloroform: TvC-I and TvC-II, quite stable to); Trigonopsis variabilis [Monti 2003]
- Ethanol (ethanol/chloroform: TvC-I and TvC-II, quite stable to); Trigonopsis variabilis [Monti 2003]
- Ethanol (maintains 90% activity against ethanol/chloroform (enzyme solution: ethanol: chloroform = 10: 5: 3)); Rhodospirillum rubrum [Kang 2006]
- guanidine-HCl (CatP is highly resistant to denaturation by guanidine-HCl. The enzyme conserves activity after 48 h exposure to 1 M guanidine-HCl. Guanidine-HCl at 1.5 M for 48 h decreases the catalase P activity to about 60%); Paracoccidioides brasiliensis [Chagas 2010]

Crystal structure:
- ammonium sulfate precipitation; Kloeckera sp. [Mozaffar 1986]
- comparison with catalase from Aliivibrio salmonicida LFI1238. In Aliivibrio salmonicida, the major channel leading to the catalytically essential heme group, is locally more flexible and slightly wider, explaining its enhanced catalytic efficiency. Compared with Proteus mirabilis, the four C-terminal alpha-helices of Aliivibrio salmonicida LFI1238 catalase are displaced in the structures, explaining the reduced thermal stability; Proteus mirabilis [Riise 2007]
- diffraction to 1.96 A. Comparison with catalase from Proteus mirabilis. In Aliivibrio salmonicida, the major channel leading to the catalytically essential heme group, is locally more flexible and slightly wider, explaining its enhanced catalytic efficiency. The reduced thermal stability of cold-adapted Aliivibrio salmonicida catalase may be explained by a reduced number of ion-pair networks and displacement of the four C-terminal alpha-helices; Aliivibrio salmonicida LFI1238 [Riise 2007]
- fee enzyme and enzyme complexed with ammonia or NO, hanging drop vapor diffusion method, mixing of 0.004 ml of 12-13 mg/ml protein, containing NH4OH, with an equal volume of the reservoir solution consisting of 45-60 mM magnesium formate, pH 6.7, 2-3 weeks, soaking of crystals in ligand solutions, X-ray diffraction structure determination and analysis at 1.88-1.99 A resolution; Bos taurus [Purwar 2011]
- hanging drop vapour diffusion method, using 24% (w/v) PEG 2000, 10 mM NaCl, 10 mM CaCl2, and 3% (w/v) 6-aminocaproic acid in 100 mM bis-Tris buffer pH 6.5 at 18°C; Mycothermus thermophilus [Sutay Kocabas 2009]
- hanging-drop vapor diffusion method. Crystal structure of the complex of the catalase with the classical catalase inhibitor 3-amino-1,2,4-triazole is determined at 1.95 A resolution; Mycothermus thermophilus [Karakus 2018]
- homology modeling using crystal structures of human and bovine catalases; Haliotis discus discus [Ekanayake 2008]
- metal-bound [FeII/FeII]-ADEec and [FeII/MnII]-ADEec enzyme, sitting drop vapor diffusion, room temperature, X-ray diffraction struccture determination and analysis at 2.63-2.8 A resolution; Escherichia coli [Kamat 2011]
- mutant M244A, diffraction to 2.0 A, monoclinic space group C2, presence of a dimer in the asymmetric unit; Haloarcula marismortui [Ten-I 2007]
- native and recombinant wild-type enzyme and enzyme mutants H82N and V123F, sitting drop vapour diffusion method, mixing of 9.4 mg/ml protein with reservoir solution containing 18% w/v PEG 2000, 0.1 M barium chloride, 0.1 M bis-tris pH 6.8 for the wild-type enzyme, and 6-16% w/v PEG 400, 0.2 M potassium chloride, 0.01 M calcium chloride, 0.05 M sodium cacodylate, pH 5.0-5.6 for the mutant H82N or PEG 4000 instead of PEG 400 for the mutant V123F, X-ray diffraction structure determination and analysis at 2.7 A, 1.4 A, 1.5 A, and 1.9 A resolution, respectively; Mycothermus thermophilus [Yuzugullu 2013]
- purified catalase form III, sitting drop vapour diffusion method, mixing of 40 mg/ml protein in 0.05 M sodium phosphate, pH 6.8, with reservoir solution containing 12% PEG 4000 and 0.05 M sodium phosphate, pH 6.8, X-ray diffraction structure determination and analysis at 2.69 A resolution; Bos taurus [Foroughi 2011]

Cloning:
- DNA and amino acid sequence determination and analysis, phylogenetic analyis; Eriocheir sinensis [Wang 2013]
- DNA and amino acid sequence determination and analysis, phylogenetic analysis, expression during hypoxia and reoxygenation, 1 h after hypoxia, overview; Penaeus vannamei [Trasvina-Arenas 2013]
- DNA and amino acid sequence determination and analysis, quantitative real-time RT-PCR expression analysis, phylogenetic analysis; Portunus trituberculatus [Chen 2012]
- DNA andminoa cid sequence determination andd analysis, full length cDNA sequence, RT-PCR expression analysis; Hydra vulgaris [Dash 2012]
- expressed in Escherichia coli Rosetta (DE3); Ruegeria pomeroyi DSS-3 [Jeoung 2007]
- expressed in in MCF-7, Caco-2, and Hct-116 cells, catalase overexpression is associated with increased sensitivity to tisse necrosis facor-alpha; Homo sapiens [Luepertz 2008]
- expression analysis in strain PAO1 of biofilms of Pseudomonas aeruginosa; Pseudomonas aeruginosa [Driffield 2008]
- expression as His-tagged enzyme in constructed enzyme-deficient Bacillus subtilis strain BLF03, overexpression of wild-type and His-tagged enzyme in Enterococcus faecalis strain V583 utilizing an Escherichia coli-Enterococcus faecalis-shuttle plasmid; Enterococcus faecalis [Frankenberg 2002]
- expression in Bacillus subtilis; Bacillus subtilis [Shi 2008]
- expression in catalase-deficient Escherichia coli streain UM2; Vibrio rumoiensis [Ichise 2008]
- expression in Escherichia coli; Pseudomonas syringae, Oryza sativa, Burkholderia cenocepacia, Rhodospirillum rubrum, Anopheles gambiae, Pseudomonas aeruginosa, Vibrio vulnificus, Geobacillus sp. B1, Bacillus sp. (in: Bacteria), Bacillus subtilis, Pigmentiphaga sp. DL-8 [Klotz 1995, Mondal 2008, Charalabous 2007, Lee 2007, DeJong 2007, Baert 2008, Pei 2017, Jia 2016, Xu 2015, Yu 2016, Dong 2015]
- expression in Escherichia coli as fusion protein with maltose binding protein; Haliotis discus discus [Ekanayake 2008]
- expression in Escherichia coli, 100-fold increase in active enzyme in presence of 1 mM Mn2+ in the induction medium; Metallosphaera hakonensis [Ebara 2008]
- expression in Pichia pastoris; Homo sapiens [Shi 2007]
- expression in Sf9 cell; Protaetia brevitarsis [Kim 2008]
- expression of mutant M244A in Haloferax denitrificans; Haloarcula marismortui [Ten-I 2007]
- expression of soluble and inactive His-tagged catalase-A in Escherichia coli strain BL21(DE3) in inclusion bodies. Specific requirement of a thioredoxin fusion partner, the involvement of trigger factor protein and the low temperature treatment during induction period for synthesis of completely solubilized rice plant catalase-A in recombinant Escherichia coli. The bacteria require the supplementation of delta-aminolevulinic acid to produce bio-active recombinant rice catalase-A; Oryza sativa [Ray 2012]
- expression of wild-type and mutant enzymes in Escherichia coli strain BL21 Star (DE3); Mycothermus thermophilus [Yuzugullu 2013]
- expression of wild-type and mutant His-tagged Cat1.4 isozymes in Escherichia coli strain BL21 (DE3); Bacillus anthracis [Rahi 2011]
- gene ctaDII, which codes for subunit I of CcO, expression in Escherichia coli strain DH5alpha, the recombinant enzyme shows reduced catalase activity and thermal stability, overview. Expression of subunit I in the wild-type strain increases the catalase activity by 20fold. Overproduction of SU I might impair the correct insertion of heme a3 and CuB because of a deficiency in metal inserting chaperones. An altered distance between heme a3 and CuB and variations in protein structure are possible reasons for the observed increased catalase activity. Co-expression of chaperone-encoding genes genes ctaG and surf1c reduces the catalase activity of the organism, thermal stability is altered about aging, overview; Paracoccus denitrificans [Hilbers 2013]
- gene expression analysis during flowering and seed development; Helianthus annuus [Bailly 2004]
- gene katA, DNA and amino acid sequence determination, comparison, and analysis; Bifidobacterium asteroides [Hayashi 2013]
- gene katA, functional expression in lipodopteran insect cells Sf9 and Sf21 from Spodoptera fruiperda, and High5 from Trichoplusia ni via baculovirus-infection, expression analysis, the amount of apoptotic body formation decreased in transfected cells; Helicobacter pylori [Wu 2004]
- gene katA, screening of a genetic library, and DNA sequence determination and analysis, phylogenetic analysis, temperature-sensitive expression in enzyme-deficient strain Escherichia coli at 28°C, 200-300fold overexpression in a Xanthomonas campestris mutant strain XpHR; Xanthomonas campestris [Chauvatcharin 2003]
- gene katE, expression as fusion enzyme with aldehyde deformylating oxygenase, ADO, from Prochlorococcus marinus; Escherichia coli [Andre 2013]
- gene katP, expression of wild-type and mutant enzymes in strain XL-1 Blue and as His-tagged proteins in BL21(DE3); Escherichia coli [Varnado 2004]
- gene katPc, DNA and amino acid sequence determination and analysis; Pyrobaculum calidifontis [Amo 2002]
- gene PbcatP, DNA and amino acid sequence determination and analysis, expression analysis, phylogenetic analysis; Paracoccidioides brasiliensis [Moreira 2004]
- katB, expression in Escherichia coli; Pseudomonas aeruginosa [Brown 1995]
- when the wild-type and mutant (M129V/E293G) genes are overexpressed in Escherichia coli, unmodified or six-His-tagged proteins of the expected size are overproduced as inactive proteins. To overcome this problem, the Mn2+-dependent catalase genes are overexpressed directly in Thermus thermophilus under the control of the Pnar promoter. This promoter belongs to a respiratory nitrate reductase from of Thermus thermophilus HB8, whose transcription is activated by the combined action of nitrate and anoxia. Upon induction in Thermus thermophilus HB8, a 20fold to 30fold increase in catalase specific activity is observed, whereas a 90fold to 110fold increase is detected when the laboratory strain Thermus thermophilus HB27::nar; Thermus thermophilus [Hidalgo 2004]

Purification:
- 3-step procedure, 65fold; Thermus brockianus [Thompson 2003]
- 3.8fold from cell culture supernatant; Bacillus sp. (in: Bacteria) [Ogawa 2004]
- 91fold from crude cell extract; Pyrobaculum calidifontis [Amo 2002]
- acetone precipitation and Sephadex G-150 gel filtration; Paracoccidioides brasiliensis [Chagas 2010]
- active native enzyme by ultracentrifugation, streptomycin sulfate treatment, by drophobic interaction, anion exchange, and hydroxyapatite chromatography, gel filtration, followed by another step of anion exchange chromatography; Bifidobacterium asteroides [Hayashi 2013]
- ammonium sulfate precipitation, DEAE column chromatography, and Sephacryl Tm S-200 gel filtration; Serratia marcescens [Zeng 2011]
- ammonium sulfate precipitation, DEAE-Sephadex gel filtration, and Sephacryl gel filtration; Bacillus sp. (in: Bacteria) [Wang 2008]
- catalase-peroxidase enzyme to homogeneity, catalase enzyme partial; Penicillium simplicissimum [Fraaije 1996]
- development of simple methods for production and purification of catalases, mineral sorbents binding the enzyme from solution, overview; Talaromyces piceae [Eremin 2004]
- enzyme from a Xanthomonas campestris strain; Xanthomonas campestris [Chauvatcharin 2003]
- from culture broth of cells grown on ethanol; Thermoascus aurantiacus [Wang 1998]
- isoform Cat-2; Neurospora crassa [Peraza 2002]
- isoforms Cat-1, Cat-2, Cat-3; Neurospora crassa [Peraza 2002]
- native enzyme 106fold from seedlings by ammonium sulfate fractionation and immobilized metal affinity chromatography, best results by using Zn2+ affinity; Vigna mungo [Kandukuri 2012]
- native enzyme 11fold by anion exchange and hydrophobic chromatography, followed by ultrafiltration; Psychrobacter piscatorii [Kimoto 2012]
- native enzyme from cytoplasm and cell envelope; Helicobacter pylori [Harris 2003]
- native enzyme from the soluble fraction, 47.3fold to homogeneity; Mycobacterium sp. [Ro 2003]
- near homogeneity, 3 isoenzymes; Cytobacillus firmus [Hicks 1995]
- near homogeneity, chromatography techniques; Methanosarcina barkeri [Shima 1999]
- partial; Escherichia coli, Rhodobacter capsulatus, Micrococcus luteus, Rhodospirillum rubrum [Nadler 1986]
- partial, recombinant isoenzyme; Pseudomonas syringae [Klotz 1995]
- purified to homogeneity as holoprotein by affinity chromatography; Ruegeria pomeroyi DSS-3 [Jeoung 2007]
- Q-Sepharose column chromatography, Superdex 200 gel filtration, and Mono Q column chromatography; Oceanobacillus oncorhynchi [Calandrelli 2008]
- recombinanat wild-type and mutant His-tagged Cat1.4 isozymes from Escherichia coli strain BL21 (DE3) to homogeneity; Bacillus anthracis [Rahi 2011]
- recombinant enzyme; Bacillus subtilis [Shi 2008]
- recombinant enzyme from membranes by solubilization with beta--dodecylmaltoside, immuno-affinity chromatography using a Strep-tagged antibody, and ultrafiltration. X-ray crystallography as well as mass spectrometry analysis reveal no signs for any covalent modification of subunit I besides the crosslink between H276 and Y280; Paracoccus denitrificans [Hilbers 2013]
- recombinant His-tagged and wild-type enzymes from Bacillus subtilis strain BLF03, 195fold, and Enterococcus faecalis strain V583; Enterococcus faecalis [Frankenberg 2002]
- recombinant His-tagged wild-type and mutant enzymes from strain BL21(DE3) by nickel affinity chromatography; Escherichia coli [Varnado 2004]
- recombinant mutant M244A; Haloarcula marismortui [Ten-I 2007]
- recombinant protein; Homo sapiens [Shi 2007]
- recombinant soluble and inactive His-tagged catalase-A from Escherichia coli strain BL21(DE3) inclusion bodies by EK-affinity chromatography and gel filtration; Oryza sativa [Ray 2012]
- recombinant wild-type and mutant enzymes from Escherichia coli strain BL21 Star (DE3) to homogeneity by anion exchange chromatography and gel filtration; Mycothermus thermophilus [Yuzugullu 2013]
- to homogeneity by ammonium sulfate fractionation and several chromatographic steps; Klebsiella pneumoniae [Mizobuchi 2003]

References:
[Peraza 2002] Peraza, L.; Hansberg, W. Neurospora crassa catalases, singlet oxygen and cell differentiation (2002), Biol. Chem., 383, 569-575.
[Calera 2000] Calera, J.A.; Sanchez-Weatherby, J.; Lopez-Medrano, R.; Leal, F. Distinctive properties of the catalase B of Aspergillus nidulans (2000), FEBS Lett., 475, 117-120.
[Shima 1999] Shima, S.; Netrusov, A.; Sordel, M.; Wicke, M.; Hartmann, G.C.; Thauer, R.K. Purification, characterization, and primary structure of a monofunctional catalase from Methanosarcina barkeri (1999), Arch. Microbiol., 171, 317-323.
[Terzenbach 1998] Terzenbach, D.P.; Blaut, M. Purification and characterization of a catalase from the nonsulfur phototrophic bacterium Rhodobacter sphaeroides ATH 2.4.1 and its role in the oxidative stress response (1998), Arch. Microbiol., 169, 503-508.
[Fraaije 1996] Fraaije, M.W.; Roubroeks, H.P.; Hagen, W.R.; Van Berkel, W.J. Purification and characterization of an intracellular catalase-peroxidase from Penicillium simplicissimum (1996), Eur. J. Biochem., 235, 192-198.
[Brown-Peterson 1995] Brown-Peterson, N.J.; Salin, M.L. Purification and characterization of a mesohalic catalase from the halophilic bacterium Halobacterium halobium (1995), J. Bacteriol., 177, 378-384.
[Hicks 1995] Hicks, D.B. Purification of three catalase isoenzymes from facultatively alkaliphilic Bacillus firmus OF4 (1995), Biochim. Biophys. Acta, 1229, 347-355.
[Klotz 1995] Klotz, M.G.; Kim, Y.C.; Katsuwon, J. Cloning, characterization and phenotypic expression in Escherichia coli of catF, which encodes the catalytic subunit of catalyse isozyme CatF of Pseudomonas syringae (1995), Appl. Microbiol. Biotechnol., 43, 656-666.
[Hochman 1987] Hochman, A.; Shemesh, A. Purification and characterization of a catalase-peroxidase from the photosynthetic bacterium Rhodopseudomonas capsulata (1987), J. Biol. Chem., 262, 6871-6876.
[Mozaffar 1986] Mozaffar, S.; Ueda, M.; Kitatsuji, K.; Shimizu, S.; Osumi, M.; Tanaka, A. Properties of catalase purified from a methanol-grown yeast, Kloeckera sp. 2201 (1986), Eur. J. Biochem., 155, 527-531.
[Nadler 1986] Nadler, V.; Goldberg, I.; Hochman, A. Comparative study of bacterial catalases (1986), Biochim. Biophys. Acta, 882, 234-241.
[Aebi 1984] Aebi, H.E. Catalase in vitro (1984), Methods Enzymol., 105, 121-126.
[Aebi 1983] Aebi, H.E. Catalase. Hydrogen-peroxide:hydrogen-peroxide oxidoreductase E.C. 1.11.1.6 (1983), Methods Enzym. Anal. , 3rd Ed. (Bergmeyer, H. U. , ed. ), 3, 373-386.
[Yamada 1982] Yamada, T.; Tanaka, A.; Fukui, S. Properties of catalase purified from whole cells and peroxisomes of n-alkane-grown Candida tropicalis (1982), Eur. J. Biochem., 125, 517-521.
[Schiefer 1976] Schiefer, S.; Teifel, W.; Kindl, H. Plant microbody proteins, I. Purification and characterization of catalase from leaves of Lens culinaris (1976), Hoppe-Seyler's Z. Physiol. Chem., 357, 163-175.
[Eremin 2004] Eremin, A.N.; Makarenko, M.V.; Drozhdenyuk, A.P.; Moroz, I.V.; Mikhailova, R.V. Precipitated, coprecipitated, and carbon-mineral sorbents for isolation of extracellular catalase from Penicillium piceum F-648 (2004), Appl. Biochem. Microbiol., 40, 433-440.
[Varnado 2004] Varnado, C.L.; Hertwig, K.M.; Thomas, R.; Roberts, J.K.; Goodwin, D.C. Properties of a novel periplasmic catalase-peroxidase from Escherichia coli O157:H7 (2004), Arch. Biochem. Biophys., 421, 166-174.
[Ogawa 2004] Ogawa, J.; Sulistyaningdyah, W.T.; Li, Q.S.; Tanaka, H.; Xie, S.X.; Kano, K.; Ikeda, T.; Shimizu, S. Two extracellular proteins with alkaline peroxidase activity, a novel cytochrome c and a catalase-peroxidase, from Bacillus sp. No.13 (2004), Biochim. Biophys. Acta, 1699, 65-75.
[Thompson 2003] Thompson, V.S.; Schaller, K.D.; Apel, W.A. Purification and characterization of a novel thermo-alkali-stable catalase from Thermus brockianus (2003), Biotechnol. Prog., 19, 1292-1299.
[Chauvatcharin 2003] Chauvatcharin, N.; Vattanaviboon, P.; Switala, J.; Loewen, P.C.; Mongkolsuk, S. Cloning and characterization of katA, encoding the major monofunctional catalase from Xanthomonas campestris pv. phaseoli and characterization of the encoded catalase KatA (2003), Curr. Microbiol., 46, 83-87.
[Monti 2003] Monti, D.; Baldaro, E.; Riva, S. Separation and characterization of two catalase activities isolated from the yeast Trigonopsis variabilis (2003), Enzyme Microb. Technol., 32, 596-605.
[Wu 2004] Wu, S.C.; Huang, H.; Lin, C.C. Expression and functional characterization of Helicobacter pylori catalase from baculovirus-infected insect cells (2004), Enzyme Microb. Technol., 35, 482-487.
[Ro 2003] Ro, Y.T.; Lee, H.I.; Kim, E.J.; Koo, J.H.; Kim, E.; Kim, Y.M. Purification, characterization, and physiological response of a catalase-peroxidase in Mycobacterium sp. strain JC1 DSM 3803 grown on methanol (2003), FEMS Microbiol. Lett., 226, 397-403.
[Harris 2003] Harris, A.G.; Hazell, S.L. Localisation of Helicobacter pylori catalase in both the periplasm and cytoplasm, and its dependence on the twin-arginine target protein, KapA, for activity (2003), FEMS Microbiol. Lett., 229, 283-289.
[Amo 2002] Amo, T.; Atomi, H.; Imanaka, T. Unique presence of a manganese catalase in a hyperthermophilic archaeon, Pyrobaculum calidifontis VA1 (2002), J. Bacteriol., 184, 3305-3312.
[Frankenberg 2002] Frankenberg, L.; Brugna, M.; Hederstedt, L. Enterococcus faecalis heme-dependent catalase (2002), J. Bacteriol., 184, 6351-6356.
[Mizobuchi 2003] Mizobuchi, N.; Yokoigawa, K.; Harumoto, T.; Fujisawa, H.; Takagi, Y. Catalase is the bacteria-derived detoxifying substance against Paramecia-killing toxin in wheat grass powder infusion (2003), J. Eukaryot. Microbiol., 50, 299-303.
[Bailly 2004] Bailly, C.; Leymarie, J.; Lehner, A.; Rousseau, S.; Come, D.; Corbineau, F. Catalase activity and expression in developing sunflower seeds as related to drying (2004), J. Exp. Bot., 55, 475-483.
[Moreira 2004] Moreira, S.F.; Bailao, A.M.; Barbosa, M.S.; Jesuino, R.S.; Felipe, M.S.; Pereira, M.; de Almeida Soares, C.M. Monofunctional catalase P of Paracoccidioides brasiliensis: identification, characterization, molecular cloning and expression analysis (2004), Yeast, 21, 173-182.
[Gebicka 2004] Gebicka, L.; Jurgas-Grudzinska, M. Activity and stability of catalase in nonionic micellar and reverse micellar systems (2004), Z. Naturforsch. C, 59, 887-891.
[Brown 1995] Brown, S.M.; Howell, M.L.; Vasil, M.L.; et al. Cloning and characterization of the katB gene of Pseudomonas aeruginosa encoding a hydrogen peroxide-inducible catalase: purification of KatB, cellular localization, and demonstration that it is essential for optimal resistance to hydrogen peroxide (1995), J. Bacteriol., 177, 6536-6544.
[Kang 2006] Kang, Y.S.; Lee, D.H.; Yoon, B.J.; Oh, D.C. Purification and characterization of a catalase from photosynthetic bacterium Rhodospirillum rubrum S1 grown under anaerobic conditions (2006), J. Microbiol., 44, 185-191.
[Riise 2007] Riise, E.K.; Lorentzen, M.S.; Helland, R.; Smalas, A.O.; Leiros, H.K.; Willassen, N.P. The first structure of a cold-active catalase from Vibrio salmonicida at 1.96 A reveals structural aspects of cold adaptation (2007), Acta Crystallogr. Sect. D, 63, 135-148.
[Ten-I 2007] Ten-I, T.; Kumasaka, T.; Higuchi, W.; Tanaka, S.; Yoshimatsu, K.; Fujiwara, T.; Sato, T. Expression, purification, crystallization and preliminary X-ray analysis of the Met244Ala variant of catalase-peroxidase (KatG) from the haloarchaeon Haloarcula marismortui (2007), Acta Crystallogr. Sect. F, 63, 940-943.
[Shi 2008] Shi, X.; Feng, M.; Zhao, Y.; Guo, X.; Zhou, P. Overexpression, purification and characterization of a recombinant secretary catalase from Bacillus subtilis (2008), Biotechnol. Lett., 30, 181-186.
[Mondal 2008] Mondal, P.; Ray, M.; Kar, M.; Sabat, S.C. Molecular identification and properties of a light-insensitive rice catalase-B expressed in E. coli (2008), Biotechnol. Lett., 30, 563-568.
[Kim 2008] Kim, B.Y.; Kim, H.J.; Lee, K.S.; Seo, S.J.; Jin, B.R. Catalase from the white-spotted flower chafer, Protaetia brevitarsis: cDNA sequence, expression, and functional characterization (2008), Comp. Biochem. Physiol. B, 149, 183-190.
[Charalabous 2007] Charalabous, P.; Risk, J.M.; Jenkins, R.; Birss, A.J.; Hart, C.A.; Smalley, J.W. Characterization of a bifunctional catalase-peroxidase of Burkholderia cenocepacia (2007), FEMS Immunol. Med. Microbiol., 50, 37-44.
[Ekanayake 2008] Ekanayake, P.M.; De Zoysa, M.; Kang, H.S.; Wan, Q.; Jee, Y.; Lee, Y.H.; Kim, S.J.; Lee, J. Cloning, characterization and tissue expression of disk abalone (Haliotis discus discus) catalase (2008), Fish Shellfish Immunol., 24, 267-278.
[Ichise 2008] Ichise, N.; Hirota, K.; Ichihashi, D.; Nodasaka, Y.; Morita, N.; Okuyama, H.; Yumoto, I. H2O2 tolerance of Vibrio rumoiensis S-1T is attributable to the cellular catalase activity (2008), J. Biosci. Bioeng., 106, 39-45.
[Lee 2007] Lee, D.H.; Oh, D.C.; Oh, Y.S.; Malinverni, J.C.; Kukor, J.J.; Kahng, H.Y. Cloning and characterization of monofunctional catalase from photosynthetic bacterium Rhodospirillum rubrum S1 (2007), J. Microbiol. Biotechnol., 17, 1460-1468.
[Niewiadomska 2008] Niewiadomska, E.; Miszalski, Z. Partial characterization and expression of leaf catalase in the CAM-inducible halophyte Mesembryanthemum crystallinum L. (2008), Plant Physiol. Biochem., 46, 421-427.
[DeJong 2007] DeJong, R.J.; Miller, L.M.; Molina-Cruz, A.; Gupta, L.; Kumar, S.; Barillas-Mury, C. Reactive oxygen species detoxification by catalase is a major determinant of fecundity in the mosquito Anopheles gambiae (2007), Proc. Natl. Acad. Sci. USA, 104, 2121-2126.
[Shi 2007] Shi, X.L.; Feng, M.Q.; Shi, J.; Shi, Z.H.; Zhong, J.; Zhou, P. High-level expression and purification of recombinant human catalase in Pichia pastoris (2007), Protein Expr. Purif., 54, 24-29.
[Ebara 2008] Ebara, S.; Shigemori, Y. Alkali-tolerant high-activity catalase from a thermophilic bacterium and its overexpression in Escherichia coli (2008), Protein Expr. Purif., 57, 255-260.
[Driffield 2008] Driffield, K.; Miller, K.; Bostock, J.M.; O'Neill, A.J.; Chopra, I. Increased mutability of Pseudomonas aeruginosa in biofilms (2008), J. Antimicrob. Chemother., 61, 1053-1056.
[Baert 2008] Baert, B.; Baysse, C.; Matthijs, S.; Cornelis, P. Multiple phenotypic alterations caused by a c-type cytochrome maturation ccmC gene mutation in Pseudomonas aeruginosa (2008), Microbiology, 154, 127-138.
[Sutay Kocabas 2009] Sutay Kocabas, D.; Pearson, A.R.; Phillips, S.E.; Bakir, U.; Ogel, Z.B.; McPherson, M.J.; Trinh, C.H. Crystallization and preliminary X-ray analysis of a bifunctional catalase-phenol oxidase from Scytalidium thermophilum (2009), Acta Crystallogr. Sect. F, 65, 486-488.
[Wang 2008] Wang, W.; Sun, M.; Liu, W.; Zhang, B. Purification and characterization of a psychrophilic catalase from Antarctic Bacillus (2008), Can. J. Microbiol., 54, 823-828.
[Luepertz 2008] Luepertz, R.; Chovolou, Y.; Kampoetter, A.; Waetjen, W.; Kahl, R. Catalase overexpression impairs TNF-alpha induced NF-kappaB activation and sensitizes MCF-7 cells against TNF-alpha (2008), J. Cell. Biochem., 103, 1497-1511.
[Jeoung 2007] Jeoung, J.H.; Pippig, D.A.; Martins, B.M.; Wagener, N.; Dobbek, H. HTHP: a novel class of hexameric, tyrosine-coordinated heme proteins (2007), J. Mol. Biol., 368, 1122-1131.
[Alptekin 2009] Alptekin, O.; Tuekel, S.; Yildirim, D.; Alagoez, D. Characterization and properties of catalase immobilized onto controlled pore glass and its application in batch and plug-flow type reactors (2009), J. Mol. Catal. B, 58, 124-131.
[Shao 2008] Shao, N.; Beck, C.F.; Lemaire, S.D.; Krieger-Liszkay, A. Photosynthetic electron flow affects H2O2 signaling by inactivation of catalase in Chlamydomonas reinhardtii (2008), Planta, 228, 1055-1066.
[Calandrelli 2008] Calandrelli, V.; Gambacorta, A.; Romano, I.; Carratore, V.; Lama, L. A novel thermo-alkali stable catalase-peroxidase from Oceanobacillus oncorhynchi subsp. incaldaniensis: Purification and characterization (2008), World J. Microbiol. Biotechnol., 24, 2269-2275.
[Zeng 2011] Zeng, H.W.; Cai, Y.J.; Liao, X.R.; Zhang, F.; Zhang, D.B. Production, characterization, cloning and sequence analysis of a monofunctional catalase from Serratia marcescens SYBC08 (2011), J. Basic Microbiol., 51, 205-214.
[Chagas 2010] Chagas, R.F.; Bailao, A.M.; Fernandes, K.F.; Winters, M.S.; Pereira, M.; Soares, C.M. Purification of Paracoccidioides brasiliensis catalase P: subsequent kinetic and stability studies (2010), J. Biochem., 147, 345-351.
[Alptekin 2010] Alptekin, O.; Tuekel, S.; Yildirim, D.; Alagoez, D. Immobilization of catalase onto Eupergit C and its characterization (2010), J. Mol. Catal. B, 64, 177-183.
[Foroughi 2011] Foroughi, L.M.; Kang, Y.N.; Matzger, A.J. Sixty years from discovery to solution: crystal structure of bovine liver catalase form III (2011), Acta Crystallogr. Sect. D, 67, 756-762.
[Yuzugullu 2013] Yuzugullu, Y.; Trinh, C.H.; Fairhurst, L.; Ogel, Z.B.; McPherson, M.J.; Pearson, A.R. Investigating the active centre of the Scytalidium thermophilum catalase (2013), Acta Crystallogr. Sect. D, 69, 369-375.
[Rahi 2011] Rahi, A.; Rehan, M.; Garg, R.; Tripathi, D.; Lynn, A.M.; Bhatnagar, R. Enzymatic characterization of catalase from Bacillus anthracis and prediction of critical residues using information theoretic measure of relative entropy (2011), Biochem. Biophys. Res. Commun., 411, 88-95.
[Purwar 2011] Purwar, N.; McGarry, J.M.; Kostera, J.; Pacheco, A.A.; Schmidt, M. Interaction of nitric oxide with catalase: structural and kinetic analysis (2011), Biochemistry, 50, 4491-4503.
[Hilbers 2013] Hilbers, F.; von der Hocht, I.; Ludwig, B.; Michel, H. True wild type and recombinant wild type cytochrome c oxidase from Paracoccus denitrificans show a 20-fold difference in their catalase activity (2013), Biochim. Biophys. Acta, 1827, 319-327.
[Trasvina-Arenas 2013] Trasvina-Arenas, C.H.; Garcia-Triana, A.; Peregrino-Uriarte, A.B.; Yepiz-Plascencia, G. White shrimp Litopenaeus vannamei catalase: gene structure, expression and activity under hypoxia and reoxygenation (2013), Comp. Biochem. Physiol. B, 164, 44-52.
[Dash 2012] Dash, B.; Phillips, T.D. Molecular characterization of a catalase from Hydra vulgaris (2012), Gene, 501, 144-152.
[Wang 2013] Wang, M.; Wang, L.; Zhou, Z.; Gao, Y.; Wang, L.; Shi, X.; Gai, Y.; Mu, C.; Song, L. The molecular characterization of a catalase from Chinese mitten crab Eriocheir sinensis (2013), Int. J. Immunogenet., 40, 230-240.
[Kimoto 2012] Kimoto, H.; Yoshimune, K.; Matsuyma, H.; Yumoto, I. Characterization of catalase from psychrotolerant Psychrobacter piscatorii T-3 exhibiting high catalase activity (2012), Int. J. Mol. Sci., 13, 1733-1746.
[Ray 2012] Ray, M.; Mishra, P.; Das, P.; Sabat, S.C. Expression and purification of soluble bio-active rice plant catalase-A from recombinant Escherichia coli (2012), J. Biotechnol., 157, 12-19.
[Kandukuri 2012] Kandukuri, S.S.; Noor, A.; Ranjini, S.S.; Vijayalakshmi, M.A. Purification and characterization of catalase from sprouted black gram (Vigna mungo) seeds (2012), J. Chromatogr. B, 889-890, 50-54.
[Hayashi 2013] Hayashi, K.; Maekawa, I.; Tanaka, K.; Ijyuin, S.; Shiwa, Y.; Suzuki, I.; Niimura, Y.; Kawasaki, S. Purification and characterization of oxygen-inducible haem catalase from oxygen-tolerant Bifidobacterium asteroides (2013), Microbiology, 159, 89-95.
[Chen 2012] Chen, P.; Li, J.; Liu, P.; Gao, B.; Wang, Q.; Li, J. cDNA cloning, characterization and expression analysis of catalase in swimming crab Portunus trituberculatus: cDNA cloning and expression analysis of catalase gene of Portunus trituberculatus (2012), Mol. Biol. Rep., 39, 9979-9987.
[Andre 2013] Andre, C.; Kim, S.W.; Yu, X.H.; Shanklin, J. Fusing catalase to an alkane-producing enzyme maintains enzymatic activity by converting the inhibitory byproduct H2O2 to the cosubstrate O2 (2013), Proc. Natl. Acad. Sci. USA, 110, 3191-3196.
[Cantemir 2013] Cantemir, A.; Raducan, A.; Puiu, M.; Oancea, D. Kinetics of thermal inactivation of catalase in the presence of additives (2013), Process Biochem., 48, 471-477.
[Kamat 2011] Kamat, S.S.; Holmes-Hampton, G.P.; Bagaria, A.; Kumaran, D.; Tichy, S.E.; Gheyi, T.; Zheng, X.; Bain, K.; Groshong, C.; Emtage, S.; Sauder, J.M.; Burley, S.K.; Swaminathan, S.; Lindahl, P.A.; Raushel, F.M. The catalase activity of diiron adenine deaminase (2011), Protein Sci., 20, 2080-2094.
[Pei 2017] Pei, J.; Wang, H.; Wu, L.; Xia, S.; Xu, C.; Zheng, B.; Li, T.; Jiang, Y. Biochemical characterization of a catalase from Vibrio vulnificus, a pathogen that causes gastroenteritis (2017), Acta Biochim. Pol., 64, 543-549 .
[Jia 2016] Jia, X.; Chen, J.; Lin, C.; Lin, X. Cloning, expression, and characterization of a novel thermophilic monofunctional catalase from Geobacillus sp. CHB1 (2016), BioMed Res. Int., 2016, 7535604 .
[Xu 2015] Xu, J.; Luo, H.; Lopez, C.; Xiao, J.; Chang, Y. Novel immobilization process of a thermophilic catalase efficient purification by heat treatment and subsequent immobilization at high temperature (2015), Bioprocess Biosyst. Eng., 38, 1983-1991 .
[Yu 2016] Yu, Z.; Zheng, H.; Zhao, X.; Li, S.; Xu, J.; Song, H. High level extracellular production of a recombinant alkaline catalase in E. coli BL21 under ethanol stress and its application in hydrogen peroxide removal after cotton fabrics bleaching (2016), Biores. Technol., 214, 303-310 .
[Wang 1998] Wang, H.; Tokusige, Y.; Shinoyama, H.; Fujii, T.; Urakami, T. Purification and characterization of a thermostable catalase from culture broth of Thermoascus aurantiacus (1998), J. Ferment. Bioeng., 85, 169-173 .
[Dong 2015] Dong, W.; Hou, Y.; Li, S.; Wang, F.; Zhou, J.; Li, Z.; Wang, Y.; Huang, F.; Fu, L.; Huang, Y.; Cui, Z. Purification, cloning, expression, and biochemical characterization of a monofunctional catalase, KatP, from Pigmentiphaga sp. DL-8 (2015), Protein Expr. Purif., 108, 54-61 .
[Hidalgo 2004] Hidalgo, A.; Betancor, L.; Moreno, R.; Zafra, O.; Cava, F.; Fernandez-Lafuente, R.; Guisan, J.; Berenguer, J. Thermus thermophilus as a cell factory for the production of a thermophilic Mn-dependent catalase which fails to be synthesized in an active form in Escherichia coli (2004), Appl. Environ. Microbiol., 70, 3839-3844 .
[Karakus 2018] Karakus, Y.; Goc, G.; Balci, S.; Yorke, B.; Trinh, C.; McPherson, M.; Pearson, A. Identification of the site of oxidase substrate binding in Scytalidium thermophilum catalase (2018), Acta Crystallogr. Sect. D, 74, 979-985 .